compound 182 [PMID: 37500611]
Type: synthetic organic

Targets:
protein tyrosine phosphatase non-receptor type 1 [PTPN1] (inhibitor, inhibition; pKi 9.5; human; PMID 37500611)
protein tyrosine phosphatase non-receptor type 1 [PTPN1] (inhibitor, inhibition; pIC50 9.2; human; PMID 37500611)
protein tyrosine phosphatase non-receptor type 2 [PTPN2] (inhibitor, inhibition; pKi 9.6; human; PMID 37500611)
protein tyrosine phosphatase non-receptor type 2 [PTPN2] (inhibitor, inhibition; pIC50 9.2; human; PMID 37500611)